Pathway: pyridoxine 5'-phosphate biosynthesis
Organism: Paracidovorax citrulli (strain AAC00-1) (Acidovorax citrulli)

Class: Cofactor biosynthesis

Sub-pathway: pyridoxine 5'-phosphate from D-erythrose 4-phosphate
Step 3 of 5: Phosphoserine aminotransferase, gene serC (Aave_3281), UniProt A1TSA3, EC 2.6.1.52
  O-phospho-L-serine + 2-oxoglutarate = 3-phosphooxypyruvate + L-glutamate [RHEA:14329]
  4-(phosphooxy)-L-threonine + 2-oxoglutarate = (R)-3-hydroxy-2-oxo-4-phosphooxybutanoate + L-glutamate [RHEA:16573]
  Cofactors: pyridoxal 5'-phosphate
  Location: Cytoplasm
  Evidence for the pathway: by sequence model
